Muscle glycogen synthesis pathway
Protein phosphorylation can regulate metabolite concentrations rather than control flux: The example of glycogen synthase. James R. A. Schafer, et al. Proc Natl Acad Sci U S A. 2004 Feb 10;101(6):1485-1490. PMC341749, F1

Muscle glycogen synthesis pathway. GT, divided between an active membrane fraction and an inactive vesicle fraction, moves plasma glucose into the cytoplasm where it is phosphorylated by HK into G6P. Isomerized G6P can serve as the substrate for phosphofructo-kinase (PFK), the entry point into glycolysis. However, under conditions favoring glycogen synthesis, a majority of G6P is converted by phosphoglucomutase (PGM) and UDP-glucose pyrophosphorylase (UDP-GPP) into UDP-glucose. UDP-glucose is the substrate for GSase, which is ultimately responsible for making glycogen. The pathway is regulated by downstream insulin-induced effects in at least two locations. First, insulin is the primary determinant of the distribution of GT between membrane and vesicles. Second, insulin affects GSase velocity and allosteric responsiveness by way of phosphorylation. Additionally, G6P can induce its own consumption by allosterically stimulating GSase. The lower section of the diagram indicates the distribution of the glycogen synthetic enzymes into subsystems A and B.
